Pathway figure: TOC1 and the interactions with the ABA signalling pathway
Paper: Modelling the widespread effects of TOC1 signalling on the plant circadian clock and its outputs. Alexandra Pokhilko, et al. BMC Syst Biol. 2013;7:23-23. PMC3614443, F1
Automatic matches of the figure's words to Homo sapiens gene names (unchecked): CCA1, COP1, ELF3, ELF4, PRR7, PRR9

Caption: Extended model of the plant circadian clock, including the multiple targets of TOC1 and the interactions with the ABA signalling pathway. A: The clock model was extended from the previous one (P2011) by including the negative transcriptional regulations of the core clock genes by TOC1 (blue lines) and the up-regulation of TOC1 expression by ABA signalling, as shown in panel B. Elements of the morning and evening loops are shown in yellow and grey, respectively. Proteins are shown only for EC, ZTL and COP1 for simplicity. Post-translational regulation of TOC1 and the EC by GI, ZTL and COP1 is indicated by the dotted red lines. B: Simplified model of ABA signalling, gated by the clock through regulation of ABAR expression. See section “Model description” for more details. Transcriptional and protein regulation are shown by solid and dotted lines, respectively. C: Short description of the newly-introduced connections and elements of the model compared to P2011.
